Regulation of skeletal muscle fiber development enabled by hnrnpl2 Drer
GO-CAM causal activity model. Organism: Danio rerio.
Gene products: hnrnpl2

Activities:
1. activity of hnrnpl2 [mutant phenotype: PMID 33651408]
   is causally upstream of or within regulation of skeletal muscle fiber development [mutant phenotype: PMID 33651408]
Other statements:
- hnrnpl2
- molecular_function
- regulation of skeletal muscle fiber development